# NagR regulon

Organism: Listeria seeligeri serovar 1/2b str. SLCC3954
Source: RegPrecise 3
Regulator type: Transcription factor
Size: 6 genes in 4 operons
Method: comparative genomics reconstruction; positions are relative to the first gene's start codon

Regulated operons:
Operon pfk
  Sites: TCACAAGTATAGACCAATTC at -203 (score 4.3); CGATTGGGATAGTCCAATAT at -149 (score 4.4)
  pfk (lse_1486): 6-phosphofructokinase (EC 2.7.1.11)
Operon fbp
  Site: CTTTTTGTATAGACCAATAT at -95 (score 5)
  fbp (lse_0730): Fructose-1,6-bisphosphatase, Bacillus type (EC 3.1.3.11)
Operon COG3469
  Site: AAATTGGTCTATATCAATTT at -139 (score 5.8)
  COG3469 (lse_1866): Chitinase (EC 3.2.1.14)
Operon nagA-nagB-nagR
  Site: TAATTGGTATAGACCGATTT at -39 (score 6)
  nagA (lse_0858): N-acetylglucosamine-6-phosphate deacetylase (EC 3.5.1.25)
  nagB (lse_0859): Glucosamine-6-phosphate deaminase (EC 3.5.99.6)
  nagR (lse_0860): Transcriptional regulator of N-Acetylglucosamine utilization, GntR family

Biological process: N-acetylglucosamine utilization
Effector: N-acetylglucosamine-6-phosphate
Regulator family: GntR/Others
Regulator locus tag: lse_0860
Regulog: NagR - Listeriaceae
